Curated chemical-gene interactions, Comparative Toxicogenomics Database
Organism: Xenopus laevis

Interactions in context:
- the compound inhibits the reaction [[6-fluorotestosterone co-treated with Norgestrel] binds to and results in increased activity of AR.L protein] (PMID 33049310)
- the compound binds to and results in increased activity of ESR2.L protein (PMID 33049310)

Compound: nitrofen (MeSH C007350)
